Organism: Homo sapiens

Regulation collected from pathway and interaction resources:
1. Small molecules without a cited paper, each acts on [this gene product]: 36462 [CancerDrugsDB]
2. Binding partners, no direction known: DYNC2LI1 [BioGRID, HINT, HPRD; PMID 12432068, 33961781, 35271311, 38454149, 11907264]

Intercellular roles and location: intracellular, plasma membrane

Target: DYNC2H1
Identifier: Q8NCM8
Protein name: Cytoplasmic dynein 2 heavy chain 1